# (Gal)2 (GlcNAc)3 (Man)3 (Neu5Ac)2
KEGG glycan G00538

## Properties
- Mass: 2020.8
- Composition: (Gal)2 (GlcNAc)3 (Man)3 (Neu5Ac)2

## References
- Inoue S et al. Isolation and structures of glycoprotein-derived free sialooligosaccharides from the unfertilized eggs of Tribolodon hakonensis, a dace. Intracellular accumulation of a novel class of biantennary disialooligosaccharides. J Biol Chem 264:18520-6 (1989) PMID:2808387
